# JOSD1
Organism: Homo sapiens
Identifier: Q15040
Protein name: Josephin-1

Regulation collected from pathway and interaction resources:
1. AR (Androgen receptor) regulates transcription of JOSD1 [HTRIdb; PMID 20610535]
2. Binding partners, no direction known: KRT40 [HuRI, IntAct; PMID 25416956, 32296183]; KRTAP10-8 [HuRI, IntAct; PMID 25416956, 32296183]; KRTAP9-2 [HuRI, IntAct; PMID 25416956, 32296183]; UBC [HINT, Lit-BM-17; PMID 19382171, 21118805, 23625928, 29576527]

Intercellular roles and location: intracellular, plasma membrane, transmembrane